ATP6V1H: pathway-derived functional interactions
Reactome functional interaction network. Organism: Homo sapiens.

ATP6V1H is acted on by [activation] CASTOR1, CASTOR2, FLCN, FNIP1, FNIP2, SAMTOR, SESN1, SESN2.
ATP6V1H is functionally linked, without direction, to [activation, inhibition] DEPDC5, ITFG2, KICS2, KPTN, MIOS, NPRL2, NPRL3, SEC13, SEH1L, SZT2, WDR24, WDR59.
ATP6V1H is functionally linked, without direction, to [same complex, shared input] AP2A1, AP2A2, AP2B1, AP2M1, AP2S1, ATP6AP1, CD4, CD8B, MLST8, MTOR, RHEB, RPTOR, SLC38A9.
ATP6V1H is functionally linked, without direction, to [same complex] ATP6V0A1, ATP6V0A2, ATP6V0A4, ATP6V0B, ATP6V0C, ATP6V0D1, ATP6V0D2, ATP6V0E1, ATP6V0E2, ATP6V1A, ATP6V1B1, ATP6V1B2, ATP6V1C1, ATP6V1C2, ATP6V1D, ATP6V1E1, ATP6V1E2, ATP6V1F, ATP6V1G1, ATP6V1G2, ATP6V1G3, LAMTOR1, LAMTOR2, LAMTOR3, LAMTOR4, LAMTOR5, RRAGA, RRAGB, RRAGC, RRAGD, TCIRG1.
ATP6V1H is inhibited by (-) [inhibition] SH3BP4.